Organism: Homo sapiens
Location: Nucleus speckle
General function: Involved in nucleotide binding
Specific function: Binds to cytidine clusters in double-stranded DNA
Domains: RRM_1 (PF00076)

Associated metabolites
Cytidine

Gene Ontology
Component: nucleus; intracellular membrane-bounded organelle; membrane-bounded organelle; organelle; cell part; intracellular
Function: cation binding; transition metal ion binding; zinc ion binding; binding; metal ion binding; ion binding; nucleic acid binding

References
PMID 15815621, PMID 15489334, PMID 18669648, PMID 19690332, PMID 18691976, PMID 19369195, PMID 15302935, PMID 17081983, PMID 17924679, PMID 19413330, PMID 17525332, PMID 16964243, PMID 17974005, PMID 19007248, PMID 16565220, PMID 11149944, PMID 8647861, PMID 11813260

Protein: Zinc finger protein 638 (gene ZNF638, UniProt Q14966, HMDBP10767, locus 2p13.1); also called CTCL-associated antigen se33-1, Cutaneous T-cell lymphoma-associated antigen se33-1, Nuclear protein 220, Zinc finger matrin-like protein